Compound: (25S)-3alpha,7alpha-Dihydroxy-5beta-cholestanoyl-CoA
KEGG compound C17346

[Properties]
Formula: C48H80N7O19P3S
Exact mass: 1183.4443
Mol weight: 1184.17

[Reactions]
(25R)-3alpha,7alpha-Dihydroxy-5beta-cholestanoyl-CoA <=> (25S)-3alpha,7alpha-Dihydroxy-5beta-cholestanoyl-CoA (R08739, EC 5.1.99.4)
(25S)-3alpha,7alpha-Dihydroxy-5beta-cholestanoyl-CoA + Acceptor <=> (24E)-3alpha,7alpha-Dihydroxy-5beta-cholest-24-enoyl-CoA + Reduced acceptor (R08740, EC 1.17.99.3)

[Pathways]
Primary bile acid biosynthesis (map00120)
Metabolic pathways (map01100)

[Modules]
Bile acid biosynthesis, cholesterol => cholate/chenodeoxycholate (M00104)
beta-Oxidation, peroxisome, tri/dihydroxycholestanoyl-CoA => choloyl/chenodeoxycholoyl-CoA (M00862)

[Classification]
Lipids > ST  Sterol lipids > ST04 Bile acids and derivatives > ST0403 C27 bile acids, alcohols, and derivatives

[Cross-references]
PubChem: 96023702
ChEBI: 81019
J-GLOBAL: J2.806.274E
